B(0,+)-type amino acid transporter 1 (gene SLC7A9, UniProt P82251, HMDBP01816, locus 19q13.1); also called B(0,+)AT, Glycoprotein-associated amino acid transporter b0,+AT1, Solute carrier family 7 member 9

Organism: Homo sapiens
Location: Membrane; Multi-pass membrane protein (Probable)
General function: Involved in transport
Specific function: Involved in the high-affinity, sodium-independent transport of cystine and neutral and dibasic amino acids (system b(0,+)-like activity). Thought to be responsible for the high- affinity reabsorption of cystine in the kidney tubule
Domains: AA_permease (PF00324)

Pathways:
Amiloride Action Pathway (SMP00133); Bendroflumethiazide Action Pathway (SMP00090); Blue diaper syndrome (SMP00583); Bumetanide Action Pathway (SMP00088); Chlorothiazide Action Pathway (SMP00078); Chlorthalidone Action Pathway (SMP00122); Cyclothiazide Action Pathway (SMP00103); Cystinuria (SMP00723); Eplerenone Action Pathway (SMP00135); Ethacrynic Acid Action Pathway (SMP00097); Furosemide Action Pathway (SMP00115); Glucose Transporter Defect (SGLT2) (SMP00184); Hartnup Disorder (SMP00189); Hydrochlorothiazide Action Pathway (SMP00100); Hydroflumethiazide Action Pathway (SMP00108); Iminoglycinuria (SMP00193); Indapamide Action Pathway (SMP00110); Kidney Function (SMP00483); Lysinuric Protein Intolerance (SMP00197); Lysinuric protein intolerance (LPI) (SMP00585); Methyclothiazide Action Pathway (SMP00081); Metolazone Action Pathway (SMP00105); Polythiazide Action Pathway (SMP00080); Quinethazone Action Pathway (SMP00091); Spironolactone Action Pathway (SMP00134); Torsemide Action Pathway (SMP00118); Triamterene Action Pathway (SMP00132); Trichlormethiazide Action Pathway (SMP00121)

Associated metabolites:
Sodium; L-Cystine (PMID 17139284, 17016423); Cystine

Gene Ontology:
Component: membrane; cell part
Function: transmembrane transporter activity; active transmembrane transporter activity; amine transmembrane transporter activity; amino acid transmembrane transporter activity; transporter activity
Process: amino acid transport; amine transport; transmembrane transport; establishment of localization; transport

References:
PMID 14702039, PMID 15489334, PMID 11318953, PMID 10588648, PMID 12234283, PMID 10471498, PMID 12371955, PMID 11157794, PMID 12820697